L-Glutamine (cpd00053) in ModelSEED biochemistry

formula C5H10N2O3, charge 0, mass 146.0; SMILES NC(=O)CC[C@H]([NH3+])C(=O)[O-]; InChIKey ZDXPYRJPNDTMRX-VKHMYHEASA-N

Synonyms: (2S)-5-amino-2-ammonio-5-oxopentanoate; (2S)-5-amino-2-azaniumyl-5-oxopentanoate; 2-aminoglutaramic acid; L-2-Aminoglutaramic acid; L-gln; gln; glum; glumin

KEGG C00064; MetaCyc GLN; ChEBI 58359; BiGG gln__L

Formed in:
- NAD + 2 L-Glutamate <=> NADH + 2-Oxoglutarate + L-Glutamine + H+ (rxn00069, EC 1.4.1.14)
- NADP + 2 L-Glutamate <=> NADPH + 2-Oxoglutarate + L-Glutamine + H+ (rxn00085, EC 1.4.1.13)
- ATP + NH3 + L-Glutamate <=> ADP + Phosphate + L-Glutamine + H+ (rxn00187, EC 6.3.1.2)
- 3 H+ + Linatine => L-Glutamine + D-Proline (rxn02072)
- 2 Phosphate + Hydrogenobyrinate diamide => 2 H2O + 2 ATP + 2 L-Glutamine + Hydrogenobyrinate (rxn03539, EC 6.3.5.9)
- 2 L-Glutamate + Cob(II)yrinate diamide => 2 H2O + 2 ATP + 2 L-Glutamine + Cobyrinate (rxn04053, EC 6.3.1.-)
- H2O [inside] + ATP [inside] + L-Glutamine [outside] => ADP [inside] + Phosphate [inside] + L-Glutamine [inside] + H+ [inside] (rxn05155, EC 3.6.3.21, 7.4.2.1)
- L-Glutamine [outside] + Na+ [outside] <=> L-Glutamine [inside] + Na+ [inside] (rxn05216)
- 2 L-Glutamate + Oxidizedferredoxin <=> 2-Oxoglutarate + L-Glutamine + 2 H+ + Reducedferredoxin (rxn05760, EC 1.4.7.1)
- ADP + Phosphate + L-Glutamate + Gln-tRNA(Gln) <=> ATP + L-Glutamine + Glu-tRNA(Gln) (rxn06520, EC 6.3.5.7)
- ADP + Phosphate + L-Glutamate + Asn-tRNA(Asn) <=> ATP + L-Glutamine + Asp-tRNA(Asn) (rxn06619, EC 6.3.5.6)
- L-Glutamate + D-erythro-imidazol-glycerol-phosphate <=> L-Glutamine + 5'-Phospho-D-1-ribulosylformimine (rxn06724, EC 2.6.1.-)
- L-Glutamine [inside] <=> L-Glutamine [outside] (rxn08625)
- L-Glutamine [outside] + H+ [outside] <=> L-Glutamine [inside] + H+ [inside] (rxn09678)
- H2O [inside] + ATP [inside] + Glutamine [outside] => ADP [inside] + Phosphate [inside] + L-Glutamine [inside] + H+ [inside] (rxn11233)
- ADP + Phosphate + L-Glutamate + 2 H+ + Asn-tRNA(Asn) <=> H2O + ATP + L-Glutamine + Asp-tRNA(Asn) (rxn11595, EC 6.3.5.6)
- H2O + Ala-Gln <=> L-Alanine + L-Glutamine (rxn12639, EC 3.4.13.18)
- H2O + Gly-Gln <=> Glycine + L-Glutamine (rxn12646, EC 3.4.13.18)
- 2 L-Glutamate + 2 Oxidizedferredoxin <=> 2-Oxoglutarate + L-Glutamine + 2 H+ + 2 Reducedferredoxin (rxn12822, EC 1.4.7.1)
- L-Glutamine [inside] + H+ [outside] <=> L-Glutamine [outside] + H+ [inside] (rxn13301)
- L-Glutamate + 2-Amino-2-deoxyisochorismate <=> L-Glutamine + H+ + Chorismate (rxn13982)
- Pyridoxal phosphate + L-Glutamate => L-Glutamine + Glyceraldehyde3-phosphate + D-Ribulose5-phosphate (rxn15678)
- 2 L-Glutamate + 2 Oxidized-ferredoxins <=> 2-Oxoglutarate + L-Glutamine + 2 H+ + 2 Reduced-ferredoxins (rxn19828, EC 1.4.7.1)
- L-Arginine [inside] + L-Glutamine [outside] <=> L-Arginine [outside] + L-Glutamine [inside] (rxn27379)
- H2O + L-ala-L-gln <=> L-Alanine + L-Glutamine (rxn30241)
- H2O + gly-L-gln <=> Glycine + L-Glutamine (rxn30246)
- Pyridoxal phosphate + L-Glutamate => L-Glutamine + Glycerone-phosphate + D-Ribulose5-phosphate (rxn38690, EC 2.4.2.-)
- H2O + Nalpha-(3-hydroxy-3-methylhexanoyl)-L-glutamine <=> L-Glutamine + 3-hydroxy-3-methylhexanoate (rxn43880, EC 3.5.1.ah)
- H2O + Nalpha-[(2E)-3-methylhex-2-enoyl]-L-glutamine <=> L-Glutamine + (2E)-3-methylhex-2-enoate (rxn45554)
- H2O + H+ + N-Acyl-L-glutamine <=> L-Glutamine + Carboxylates (rxn46001)
- L-Glutamate => L-Glutamine + Chorismate (rxn47399, EC 2.6.1.85)
- H2O + H+ + N-carbobenzyloxy-L-glutamine => CO2 + L-Glutamine + Phenylcarbinol (rxn47676)
- 2 L-Glutamate + 2 oxidized [2Fe-2S]-[ferredoxin] <=> 2-Oxoglutarate + L-Glutamine + 2 H+ + 2 reduced [2Fe-2S]-[ferredoxin] (rxn48735)
- H2O + N-(9Z-octadecenoyl)-L-glutamine <=> L-Glutamine + Oleate (rxn53132)
- H2O + H+ + N-Acyl-L-glutamine <=> L-Glutamine + a carboxylate (rxn54772)
- H2O + H+ + N-Acyl-L-glutamine <=> Carboxylic acid + L-Glutamine (rxn55630)
- H2O + N-acetyl-L-glutamine <=> Acetate + L-Glutamine (rxn56299)
- L-Arginine [inside] + L-Glutamine [outside] + Na+ [outside] <=> L-Arginine [outside] + L-Glutamine [inside] + Na+ [inside] (rxn57001)
- NH3 + 2 L-Glutamate + H+ => H2O + 2 L-Glutamine + Chorismate (rxn58695)
- H2O + O2 + N-(1-deoxy-D-fructos-1-yl)-L-glutamine => H2O2 + L-Glutamine + D-glucosone (rxn58810)
- Acceptor + alpha-D-glucosamine + N(delta)-hydroxy-N(omega)-methyl-N(omega)-nitroso-L-citrulline <=> L-Glutamine + H+ + Zanosar + Donor-H2 (rxn59439)
- H2O + beta-citryl-L-glutamine <=> L-Glutamine + Citrate (rxn59642)
Consumed in:
- H2O + L-Glutamine => NH3 + L-Glutamate (rxn00189, EC 3.5.1.2, 3.5.1.38)
- H2O + ATP + L-Glutamine + Deamido-NAD <=> NAD + PPi + AMP + L-Glutamate + H+ (rxn00190, EC 6.3.5.1)
- H2O + ATP + L-Glutamine + UTP <=> ADP + Phosphate + L-Glutamate + CTP + 2 H+ (rxn00412, EC 6.3.4.2)
- H2O + 2 ATP + L-Glutamine + H2CO3 <=> 2 ADP + Phosphate + L-Glutamate + 2 H+ + Carbamoylphosphate (rxn00414, EC 6.3.5.5)
- Pyruvate + L-Glutamine <=> L-Alanine + 2-Oxoglutaramate (rxn00415, EC 2.6.1.15)
- H2O + ATP + L-Aspartate + L-Glutamine <=> PPi + AMP + L-Glutamate + H+ + L-Asparagine (rxn00416, EC 6.3.5.4)
- L-Glutamine <=> D-Glutamine (rxn00417, EC 5.1.1.10)
- L-Glutamine + D-fructose-6-phosphate <=> L-Glutamate + D-Glucosamine phosphate (rxn00555, EC 2.6.1.16)
- L-Glutamine + Chorismate => Pyruvate + L-Glutamate + H+ + Anthranilate (rxn00727, EC 4.1.3.27)
- H2O + L-Glutamine + PRPP => PPi + L-Glutamate + 5-Phosphoribosylamine (rxn00790, EC 2.4.2.14)
- L-Glutamine + D-Alanine <=> NH3 + gamma-L-Glutamyl-D-alanine (rxn00850, EC 2.3.2.14)
- H2O + ATP + L-Glutamine + XMP => PPi + AMP + L-Glutamate + 2 H+ + GMP (rxn00917, EC 6.3.5.2)
- L-Glutamine + Phenylpyruvate <=> L-Phenylalanine + 2-Oxoglutaramate (rxn01001, EC 2.6.1.64)
- L-Glutamine + Chorismate <=> L-Glutamate + ADC (rxn01257, EC 2.6.1.85)
- L-Glutamine + Phenylacetyl-CoA <=> CoA + H+ + alpha-N-Phenylacetyl-L-glutamine (rxn01878, EC 2.3.1.14)
- L-Glutamine + 2-Inosose <=> 2-Oxoglutaramate + scyllo-Inosamine (rxn02006, EC 2.6.1.50)
- H2O + ATP + L-Glutamine + N-Formyl-GAR => ADP + Phosphate + L-Glutamate + H+ + 5'-Phosphoribosylformylglycinamidine (rxn03084, EC 6.3.5.3)
- L-Glutamine + phosphoribulosylformimino-AICAR-phosphate => L-Glutamate + D-erythro-imidazol-glycerol-phosphate + AICAR (rxn03135, EC 2.4.2.-, 4.1.3.-)
- 4 H2O + 4 ATP + 4 L-Glutamine + Adenosyl cobyrinate diamide => 4 ADP + 4 Phosphate + 4 L-Glutamate + 6 H+ + Adenosylcobyric acid (rxn03540, EC 6.3.5.10)
- NAD + L-Glutamine + L-Inositol <=> NADH + H+ + 2-Oxoglutaramate + scyllo-Inosamine (rxn03802)
- L-Glutamine + Glyceraldehyde3-phosphate + D-Ribulose5-phosphate => 3 H2O + Phosphate + Pyridoxal phosphate + L-Glutamate + H+ (rxn05144)
- 0.4928 L-Glutamate + 0.7723 Glycine + 0.5051 L-Alanine + 0.6114 L-Lysine + 0.2801 L-Aspartate + 0.3653 L-Arginine + 0.4928 L-Glutamine + 0.4091 L-Serine + 0.2145 L-Methionine + 0.1028 L-Tryptophan + 0.3329 L-Phenylalanine + 0.2097 L-Tyrosine + 0.1073 L-Cysteine + 0.6555 L-Leucine + 0.1546 L-Histidine + 0.3041 L-Proline + 0.2801 L-Asparagine + 0.5807 L-Valine + 0.3526 L-Threonine + 0.5107 L-Isoleucine <=> Protein (rxn05296)
- L-Glutamine + Acyl-CoA <=> CoA + H+ + N-Acyl-L-glutamine (rxn05860, EC 2.3.1.68)
- ATP + L-Glutamine + tRNA(Gln) <=> PPi + AMP + H+ + Gln-tRNA(Gln) (rxn06437, EC 6.1.1.18)
- L-Glutamine + D-Glutamyl-peptide <=> NH3 + H+ + 5-Glutamyl-D-glutamyl-peptide (rxn06554, EC 2.3.2.1)
- 2 H2O + 2 ATP + 2 L-Glutamine + Hydrogenobyrinate <=> 2 ADP + 2 Phosphate + 2 L-Glutamate + 2 H+ + Hydrogenobyrinate diamide (rxn06887, EC 6.3.5.9)
- 2 H2O + 2 ATP + 2 L-Glutamine + Cobyrinate <=> 2 ADP + 2 Phosphate + 2 L-Glutamate + 2 H+ + Cob(II)yrinate diamide (rxn06979, EC 6.3.5.11)
- ATP + Glycine + L-Glutamine <=> ADP + Phosphate + H+ + Gly-Gln (rxn09925)
- ATP + L-Alanine + L-Glutamine <=> ADP + Phosphate + H+ + Ala-Gln (rxn09926)
- ATP + L-Glutamine + L-Serine <=> ADP + Phosphate + H+ + Ser-Gln (rxn09927)
- ATP + L-Glutamine + L-Threonine <=> ADP + Phosphate + H+ + Thr-Gln (rxn09928)
- L-Glutamine + H+ + ribose-5-phosphate + Glyceraldehyde3-phosphate <=> Pyridoxal phosphate + unknown 2 (rxn10005)
- H2O + 2 ATP + 2 L-Glutamine + Cobyrinate <=> 2 ADP + PPi + 2 L-Glutamate + H+ + Cob(II)yrinate diamide (rxn10483)
- 2 H2O + 2 ATP + 2 L-Glutamine + Ni2+ + Precorrin 2 <=> 2 ADP + 2 Phosphate + 2 L-Glutamate + 5 H+ + coenzyme F390 precursor 1 (rxn10508)
- H2O + ATP + L-Glutamine + Glu-tRNA(Gln) <=> ADP + Phosphate + L-Glutamate + H+ + Gln-tRNA(Gln) (rxn10534, EC 6.3.5.7)
- 2-Oxoglutarate + L-Glutamine + coenzyme ferredoxin 420-2 (reduced) <=> 2 L-Glutamate + coenzyme ferredoxin 420-2 (oxidized) (rxn10535)
- L-Glutamine + 2 H+ + 4-methylthio 2-oxobutyrate <=> L-Glutamate + L-Methionine (rxn10944)
- H2O + 2 ATP + CO2 + L-Glutamine => 2 ADP + Phosphate + L-Glutamate + Carbamoylphosphate (rxn11026)
- ATP + L-Aspartate + L-Glutamine => PPi + AMP + L-Glutamate + L-Asparagine (rxn11214)
- L-Glutamine + Chorismate => Pyruvate + L-Glutamate + H+ + ABEE (rxn11258)
- 430.6 ATP + 3.6 L-Glutamate + 9.2 Glycine + 8.6 L-Alanine + 7.2 L-Lysine + 3.1 L-Aspartate + 4.1 L-Arginine + 6.4 L-Glutamine + 5.1 L-Serine + 2.5 L-Methionine + 1.7 L-Tryptophan + 3.8 L-Phenylalanine + 2.7 L-Tyrosine + 3.4 L-Cysteine + 8.7 L-Leucine + 1.5 L-Histidine + 3.5 L-Proline + 5.9 L-Asparagine + 7.2 L-Valine + 5.6 L-Threonine + 6.1 L-Isoleucine <=> 430.6 ADP + 430.6 Phosphate + 100 PROT (rxn11295)
- H2O + 2 ATP + 2 L-Glutamine + Hydrogenobyrinate <=> 2 ADP + PPi + 2 L-Glutamate + H+ + Hydrogenobyrinate diamide (rxn11544)
- L-Glutamine + D-Glutamyl-peptide <=> NH3 + 5-L-Glutamyl-D-glutamyl-peptide (rxn11585, EC 2.3.2.1)
- H2O + ATP + L-Glutamine + 6-Thioxanthine 5'-monophosphate => PPi + AMP + L-Glutamate + 2 H+ + 6-Thioguanosine monophosphate (rxn11772, EC 6.3.5.2)
- S-Adenosyl-L-methionine + L-Glutamine <=> S-Adenosyl-homocysteine + H+ + N5-Methyl-L-glutamine (rxn12661)
- H2O + ATP + L-Glutamine + L-Glutamyl-tRNA-Glu <=> ADP + Phosphate + L-Glutamate + H+ + Gln-tRNA(Gln) (rxn12662)
- 2 H2O + 2 ATP + CO2 + L-Glutamine <=> 2 ADP + Phosphate + L-Glutamate + 3 H+ + Carbamoylphosphate (rxn12881)
- ATP + L-Glutamine <=> PPi + AMP + Gln-tRNA(Gln) (rxn12982)
- L-Glutamine + 5-[(5-phospho-1-deoxy-D-ribulos-1-ylamino)methylideneamino]-1-(5-phospho-D-ribosyl)imidazole-4-carboxamide <=> L-Glutamate + H+ + D-erythro-imidazol-glycerol-phosphate + AICAR (rxn12993)
- L-Glutamine + Chorismate <=> L-Glutamate + 2-amino-2-deoxyisochorismic acid (rxn13801, EC 2.6.1.86)
- H2O + ATP + L-Glutamine + phenazine-1-carboxylic acid <=> PPi + AMP + L-Glutamate + H+ + phenazine-1-carboxamide (rxn13890)
- L-Glutamine + 4-methylthio 2-oxobutyrate <=> L-Methionine + 4-carbamoyl-2-oxobutanate (rxn13917)
- H2O + ATP + L-Glutamine + Undecaprenyl-diphospho-N-acetylmuramoyl-(N-acetylglucosamine)-L-alanyl-gamma-D-glutamyl-L-lysyl-D-alanyl-D-alanine <=> ADP + Phosphate + L-Glutamate + H+ + Undecaprenyl-diphospho-N-acetylmuramoyl-(N-acetylglucosamine)-L-alanyl-D-isoglutaminyl-L-lysyl-D-alanyl-D-alanine (rxn14368, EC 6.3.5.-)
- L-Glutamine + beta-D-Fructose 6-phosphate <=> L-Glutamate + D-Glucosamine phosphate (rxn15064, EC 2.6.1.16)
- L-Glutamine + 2-Deoxyinosose <=> 2-Oxoglutaramate + 2-Deoxy-scyllo-inosamine (rxn15844, EC 2.6.1.-, 2.6.1.100)
- L-Glutamine + 2-Deoxy-3-keto-scyllo-inosamine <=> 2-Oxoglutaramate + 2-Deoxystreptamine (rxn15845, EC 2.6.1.-, 2.6.1.101)
- L-Glutamine + 6'-Dehydro-6'-oxoparomamine <=> 2-Oxoglutaramate + Neamine (rxn15851, EC 2.6.1.-)
- L-Glutamine + 6'''-Deamino-6'''-dehydro-6'''-oxoneomycin C <=> 2-Oxoglutaramate + Neomycin C (rxn15857, EC 2.6.1.-)
- H2O + ATP + L-Glutamine + Malonyl-CoA <=> PPi + AMP + L-Glutamate + H+ + Malonamoyl-CoA (rxn16057, EC 6.3.5.-, 6.3.5.M2)
- H2O + ATP + L-Glutamine + Cobyrinate <=> ADP + Phosphate + L-Glutamate + H+ + Cobyrinate c-monamide (rxn16440, EC 6.3.5.11)
- H2O + ATP + L-Glutamine + Cobyrinate c-monamide <=> ADP + Phosphate + L-Glutamate + 2 H+ + Cob(II)yrinate diamide (rxn16441, EC 6.3.5.11)
- L-Glutamine + 1-Keto-D-chiro-inositol <=> 2-Oxoglutaramate + scyllo-Inosamine (rxn17653, EC 2.6.1.50)
- H2O + ATP + L-Glutamine + L-aspartyl-tRNAAsn <=> ADP + Phosphate + L-Glutamate + 2 H+ + Charged-ASN-tRNAs (rxn19013, EC 6.3.5.-, 6.3.5.6)
- H2O + ATP + L-Glutamine + L-glutamyl-tRNAGln <=> ADP + Phosphate + L-Glutamate + H+ + Charged-GLN-tRNAs (rxn19014, EC 6.3.5.7)
- ATP + L-Glutamine + GLN-tRNAs <=> PPi + AMP + H+ + Charged-GLN-tRNAs (rxn19832, EC 6.1.1.18)
- L-Glutamine + ACYL-COA <=> CoA + H+ + CPD-427 (rxn19833, EC 2.3.1.68)
- ATP + L-Glutamine + Jasmonic-Acids <=> PPi + AMP + H+ + Jasmonoyl-Glutamines (rxn20922, EC 6.3.-.-)
- L-Glutamine + ribose-5-phosphate + Glyceraldehyde3-phosphate => 3 H2O + Phosphate + Pyridoxal phosphate + L-Glutamate + H+ (rxn21635, EC 4.3.3.6)
- H2O + L-Glutamine + tRNA-PreQ0 <=> L-Glutamate + tRNA-archaeosine (rxn22466, EC 2.6.1.-, 2.6.1.97)
- ATP + L-Glutamine + Indoleacetate <=> PPi + AMP + H+ + IAA-Gln (rxn23824, EC 6.3.-.-)
- H2O + ATP + L-Glutamine + Sirohydrochlorin <=> ADP + Phosphate + L-Glutamate + H+ + siroamide (rxn24695, EC 6.3.5.M1)
- L-Glutamine + 2 H+ + UDP-3-ketoglucose <=> L-Glutamate + UDP-kanosamine (rxn25678)
- ATP + L-Glutamine + XMP => PPi + AMP + L-Glutamate + GMP (rxn30688)
- H2O + L-Glutamine + PRPP => PPi + L-Glutamate + 5-Phosphoribosylamine (rxn30751)
- L-Glutamine + Indoleacetate <=> H2O + IAA-Gln (rxn30815)
- 10 2-Oxoglutarate + 10 L-Glutamine + 20 H+ + 7 Reducedferredoxin <=> 20 L-Glutamate + 7 Oxidizedferredoxin (rxn31383)
- L-Glutamine <=> L-Glutamine_biomass (rxn34285)
- Acetyl-CoA + 2 L-Glutamine <=> H2O + CoA + H+ + N-acetyl-L-glutaminyl-L-glutamine (rxn40659)
- H2O + ATP + L-Glutamine + Cobyrinate <=> ADP + Phosphate + L-Glutamate + 2 H+ + cob(II)yrinate c-monoamide (rxn41032)
- L-Glutamine + 4-methylthio 2-oxobutyrate <=> L-Methionine + 2-Oxoglutaramate (rxn41389, EC 2.6.1.ag)
- ATP + L-Glutamine + GLN-tRNAs <=> PPi + AMP (rxn41902, EC 6.1.1.18)
- ATP + L-Glutamine + Indoleacetate => PPi + AMP + H+ (rxn41924)
- L-Glutamine + UDP-3-ketoglucose <=> 2-Oxoglutaramate + UDP-kanosamine (rxn43236)
- H2O + ATP + L-Glutamine + cob(II)yrinate c-monoamide <=> ADP + Phosphate + L-Glutamate + Cob(II)yrinate diamide (rxn43414)
- H2O + ATP + L-Glutamine + N3-fumaramoyl-L-2,3-diaminopropanoate <=> PPi + AMP + L-Glutamate + H+ + 3-{[(2E)-4-amino-4-oxobut-2-enoyl]amino}-L-alanine (rxn45084)
- H2O + ATP + L-Glutamine <=> Phosphate + AMP + 2 H+ + L-glutamine phosphate (rxn46969, EC 2.7.3.13)
- L-Glutamine + N-acetyl-L-glutaminyl-L-glutamine <=> L-Glutamate + (2S)-2-[[(2S)-2-acetamido-5-amino-5-oxopentanoyl]amino]pentanediamide (rxn47564)
- 2 H2O + 2 ATP + 2 L-Glutamine + pyrrocorphinate <=> 2 ADP + 2 Phosphate + 2 L-Glutamate + 2 H+ + dihydrocorphinate (rxn48136, EC 6.3.5.12)
- 2 H2O + 2 ATP + 2 L-Glutamine + hydrogenobyrinate <=> 2 ADP + 2 Phosphate + 2 L-Glutamate + 2 H+ + hydrogenobyrinate a,c-diamide (rxn48762)
- L-Glutamine + an acyl-CoA <=> CoA + H+ + N-Acyl-L-glutamine (rxn49210)
- H2O + L-Glutamine + 7-cyano-7-carbaguanosine(15) in tRNA <=> L-Glutamate + archaeosine(15) in tRNA (rxn53629)
- ATP + L-Glutamine + Indolebutyric acid <=> PPi + AMP + H+ + (indol-3-yl)butanoyl-L-glutamine (rxn54747)
- ATP + L-Glutamine + 2,4-DB <=> PPi + AMP + H+ + 4-(2,4-dichlorophenoxy)butanoyl-L-glutamine (rxn54748)
- H2O + O2 + L-Glutamine => NH3 + H2O2 + 2-Oxoglutaramate (rxn55014)
- L-Glutamine + 2-Oxobutyrate <=> 2-Oxoglutaramate + (S)-2-Aminobutanoate (rxn56024)
- H2O + 2 L-Glutamine + Chorismate <=> NH3 + 2 L-Glutamate + ADC (rxn56730)
- H2O + L-Glutamine + 2-amino-2-deoxyisochorismic acid <=> NH3 + L-Glutamate + ADC (rxn56738)
- L-Glutamine + D-glucosone => H2O + H+ + 4-carbamoyl-2-[(E)-[(3S,4R,5R)-3,4,5,6-tetrahydroxy-2-oxohexylidene]amino]butanoate (rxn58346)
- H2O + ATP + L-Glutamine + GlcNAc-(1->4)-MurNAc(oyl-L-Ala-gamma-D-Glu-L-Lys-D-Ala-D-Ala)-diphosphoundecaprenol <=> ADP + Phosphate + L-Glutamate + H+ + GlcNAc-(1->4)-MurNAc(oyl-L-Ala-gamma-D-iGln-L-Lys-D-Ala-D-Ala)-diphosphoundecaprenol (rxn58486)
- 2 H2O + 2 L-Glutamine => 2 NH3 + 2 L-Glutamate (rxn59696)
- L-Glutamine + D-Glucose <=> H2O + N-(1-deoxy-D-fructos-1-yl)-L-glutamine (rxn59822)
- H2O + ATP + L-Glutamine + UDP-3-acetamido-2-(seryl)amino-2,3-dideoxy-alpha-D-glucuronate => ADP + Phosphate + L-Glutamate + H+ + UDP-3-acetamido-2,3-dideoxy-2-(seryl)amino-alpha-D-glucuronamide (rxn60466)